DUMP biosynthesis in Clavibacter michiganensis subsp. michiganensis (strain NCPPB 382)

Class: Pyrimidine metabolism

Sub-pathway: dUMP from dCTP
Step 1 of 1: dCTP deaminase, dUMP-forming, gene dcd (CMM_2900), UniProt A5CV47, EC 3.5.4.30
  dCTP + 2 H2O = dUMP + NH4(+) + diphosphate [RHEA:19205]
  Evidence for the pathway: by sequence model
